Organism: Homo sapiens
Source: DisGeNet, disease

Members (21):
1. ADGRL3, AS3MT, CHRNA4, CHRNB2, CIC, CNR1, COMT, DRD2, DRD4, DRD5, FGD1, GIT1, GRM1, GRM5, GRM7, GRM8, PTPRD, SLC6A3, STS, TACR1, TPH2

Category: Minimal Brain Dysfunction